EC 3.5.2.5: allantoinase (BRENDA) (part 2 of 2)
Reaction: (S)-allantoin + H2O = Allantoate

Protein in Salmonella enterica: serovar typhimurium LT2 [Peng 2014]
Reaction and mechanism in Salmonella enterica: (S)-allantoin + H2O = allantoate (catalytic mechanism, overview) [Peng 2014]
Substrates and products in Salmonella enterica: (S)-allantoin + H2O -> allantoate (absolute substrate specificity) [Peng 2014]; dihydroorotate, hydantoin, and phthalimide are not hydrolyzed by allantoinase [Peng 2014]
Metals and ions in Salmonella enterica: binuclear metal center within the active site [Peng 2014]
Inhibitors (-) in Salmonella enterica: dihydroorotate (competitive inhibition) [Peng 2014]; galangin [Peng 2014]; hydantoin (competitive inhibition) [Peng 2014]; kaempferol [Peng 2014]; binding and inhibition of allantoinase by flavonols and the substrates of other cyclic amidohydrolases, dissociation constants, docking analysis using three-dimensional structure model, PDB ID 3HM7, overview [Peng 2014]; myricetin [Peng 2014]; quercetin [Peng 2014]
IC50 in Salmonella enterica: 0.035 mM for kaempferol (pH 8.0, 25°C, recombinant enzyme) [Peng 2014]; 18.6 mM for dihydroorotate (pH 8.0, 25°C, recombinant enzyme) [Peng 2014]; 230 mM for hydantoin (pH 8.0, 25°C, recombinant enzyme) [Peng 2014]
KM in Salmonella enterica: Michaelis-Menten kinetics [Peng 2014]; 85.9 mM for (S)-allantoin (pH 8.0, 25°C, recombinant enzyme) [Peng 2014]; 86 mM for (S)-allantoin (pH 8.0, 25°C, recombinant enzyme, in presence of phthalimide) [Peng 2014]; 108.3 mM for (S)-allantoin (pH 8.0, 25°C, recombinant enzyme, in presence of hydantoin) [Peng 2014]; 129.6 mM for (S)-allantoin (pH 8.0, 25°C, recombinant enzyme, in presence of dihydroorotate) [Peng 2014]; 231.6 mM for (S)-allantoin (pH 8.0, 25°C, recombinant enzyme, in presence of kaempferol) [Peng 2014]
pH optimum in Salmonella enterica: 8 (assay at) [Peng 2014]
Temperature optimum in Salmonella enterica: 25 °C (assay at) [Peng 2014]
Cloning in Salmonella enterica: recombinant overexpression of His-tagged enzyme in Escherichia coli strain BL21(DE3) [Peng 2014]
Purification in Salmonella enterica: recombinant His-tagged enzyme from Escherichia coli strain BL21(DE3) by nickel affinity chromatography and dialysis [Peng 2014]

Protein in Pseudomonas fluorescens: puuE (B5L363) [Ramazzina 2008, Marchetti 2018]
Natural substrates and products in Pseudomonas fluorescens: (S)-allantoin + H2O -> allantoate [Marchetti 2018]
Substrates and products in Pseudomonas fluorescens: (S)-allantoin + H2O <=> allantoate (0.2 mM, assay at pH 7.6, 25°C, 10 min) [Ramazzina 2008]; allantoic acid <=> (S)-allantoin + H2O [Ramazzina 2008]; spectrometric fluorescence quantification of allantoin in biological samples by cap-immobilized allantoinase/resorcinol assay, formation of the lactone of 2,2',4,4'-tetrahydroxy-diphenylacetic acid at 100°C, specific for allantoin, method development and evaluation, overview. Other compounds such as sodium pyruvate, 2-oxoglutaric acid, 2-oxobutyric acid, oxalacetic acid, oxalic acid, formic acid, citric acid,glycolic acid, succinic acid, acetic acid, tartaric acid and salicylic acid do not form the fluorescent species. Also no reactivity with the intermediates of uricolytic pathway, 5-hydroxyisourate and 2-oxo-4-hydroxy-4-carboxy-5-ureidoimidazoline. The assay can be applied to the evaluation of the catalytic activity of PEGylated enzymes conceived for the treatment of hyperuricemia-related conditions [Marchetti 2018]
Inhibitors (-) in Pseudomonas fluorescens: 5-amino-4-imidazole-carboxamide hydrochloride [Ramazzina 2008]; hydantoin [Ramazzina 2008]
KM in Pseudomonas fluorescens: 0.26 mM for (S)-allantoin [Ramazzina 2008]; 2.4 mM for Allantoic acid [Ramazzina 2008]; 0.26 mM for (S)-allantoin (pH 7.4, 37°C, recombinant enzyme) [Marchetti 2018]
Subunits in Pseudomonas fluorescens: homotetramer [Ramazzina 2008]
Molecular weight in Pseudomonas fluorescens: 140000 Da (gel filtration, estimated molecular mass) [Ramazzina 2008]
pH optimum in Pseudomonas fluorescens: 7.6 (assay at) [Ramazzina 2008]; 7.4 (assay at) [Marchetti 2018]
Temperature optimum in Pseudomonas fluorescens: 25 °C (assay at) [Ramazzina 2008]; 37 °C (assay at) [Marchetti 2018]
Cloning in Pseudomonas fluorescens: expression in Escherichia coli strain BL21 [Ramazzina 2008]; recombinant enzyme expression [Marchetti 2018]
Purification in Pseudomonas fluorescens: recombinant enzyme [Marchetti 2018]
Application in Pseudomonas fluorescens: diagnostics (the enzyme is useful for determination of allantoin in several human biological fluids, such as serum, urine, and saliva. Allantoin is a potential biomarker of oxidative stress in human physiology and pathology) [Marchetti 2018]
Names used in Pseudomonas fluorescens: allantoinase [Ramazzina 2008]; metal-independent allantoinase [Ramazzina 2008]; puuE [Ramazzina 2008, Marchetti 2018]

Protein in Lithobates catesbeianus: bullfrog [Hayashi 1994, Usuda 1994]; bull frog; bullfrog [Masuda 2001]
Natural substrates and products in Lithobates catesbeianus: allantoin + H2O -> allantoate [Hayashi 1994, Usuda 1994]
Substrates and products in Lithobates catesbeianus: (S)-allantoin + H2O -> allantoate [Masuda 2001]
Specific activity in Lithobates catesbeianus: 0.08 µmol/min/mg (pH 7.5) [Masuda 2001]; 0.5 µmol/min/mg (pH 7.5) [Masuda 2001]
Localisation in Lithobates catesbeianus: mitochondrion [Hayashi 1994, Usuda 1994]
Source tissue in Lithobates catesbeianus: kidney [Hayashi 1994, Usuda 1994]; liver [Hayashi 1994, Usuda 1994, Masuda 2001]
Subunits in Lithobates catesbeianus: monomer (1 * 44000, SDS-PAGE) [Masuda 2001]; monomer (1 * 44000, SDS-PAGE, gel-filtration) [Masuda 2001]
Molecular weight in Lithobates catesbeianus: 53300 Da (calculated from cDNA) [Hayashi 1994]; 44000 Da (gel filtration) [Masuda 2001]; 44000 Da (SDS-PAGE and gel-filtration) [Masuda 2001]
Cloning in Lithobates catesbeianus: expression in Saccharomyces cerevisiae [Hayashi 1994]; expression in Spodoptera frugiperda [Hayashi 1994]
Purification in Lithobates catesbeianus: Sephacryl S-200 column gel filtration chromatography at 0-4°C [Masuda 2001]
Names used in Lithobates catesbeianus: allantoinase [Masuda 2001]; ALN [Masuda 2001]

Protein in Pseudomonas aeruginosa: studied in [Janssen 1982, De Windt 1976, Rijnierse 1974]
Natural substrates and products in Pseudomonas aeruginosa: allantoin + H2O -> allantoate [Janssen 1982, De Windt 1976, Rijnierse 1974]
Inhibitors (-) in Pseudomonas aeruginosa: Cu2+ [Janssen 1982]; Hg2+ [Janssen 1982]; N-ethylmaleimide [Janssen 1982]; p-chloromercuribenzoate [Janssen 1982]
KM in Pseudomonas aeruginosa: 5 mM for allantoin [Janssen 1982]
Specific activity in Pseudomonas aeruginosa: 0.99 µmol/min/mg [Janssen 1982]; 0.06 µmol/min/mg [De Windt 1976]
Subunits in Pseudomonas aeruginosa: tetramer (4 * 38000, SDS-PAGE) [Janssen 1982]
Molecular weight in Pseudomonas aeruginosa: 38000 Da (4 * 38000, SDS-PAGE) [Janssen 1982]; 140000-150000 Da (gel filtration) [Janssen 1982]
pH optimum in Pseudomonas aeruginosa: 8.4 [Janssen 1982]
Thermal stability in Pseudomonas aeruginosa: 50 °C (rapidly inactivitad above 50°C) [Janssen 1982]; 30 °C (no loss in activity over 6 h) [Rijnierse 1974]
Storage in Pseudomonas aeruginosa: 4°C, 40 mM phosphate buffer, pH 7, 0.01% sodium azide, 1 mM beta-mercaptoethanol, 4 months [Janssen 1982]

Protein in Robinia pseudoacacia: ALN (Q6S4R9) (a nonureide-type legume black locust, gene RpALN) [Yang 2004]
Natural substrates and products in Robinia pseudoacacia: allantoin + H2O => allantoate (key enzyme in the biogenesis and catabolism of ureide compounds in plants, pathway overview) [Yang 2004]; the enzyme is inducible by allantoin and is upregulated in spring in trunk bark, the enzyme might be regulated by exogenous nitrogen conditions [Yang 2004]
Substrates and products in Robinia pseudoacacia: allantoin + H2O => allantoate [Yang 2004]
Activators (+) in Robinia pseudoacacia: the enzyme is inducible by allantoin and is upregulated in spring in trunk bark [Yang 2004]
Specific activity in Robinia pseudoacacia: 5 µmol/min/mg (seedlings grown on Murashige Skoog medium) [Yang 2004]
Localisation in Robinia pseudoacacia: the enzyme has a predicted signal peptide for the secretory pathway [Yang 2004]
Source tissue in Robinia pseudoacacia: cotyledon [Yang 2004]; hypocotyl [Yang 2004]; expression pattern analysis, no activity in roots [Yang 2004]; seedling (axis, cotyledon, and hypocotyl, the enzyme expression is differentially regulated in tissues during seed germination and seedling development, no activity in seedling roots) [Yang 2004]; trunk (wood, high expression level in bark/cambial region, which is upregulated n spring, but no expression in the sapwood-heartwood transition zone) [Yang 2004]
Post-translational modification in Robinia pseudoacacia: proteolytic modification (the enzyme has a predicted signal peptide for the secretory pathway) [Yang 2004]
Cloning in Robinia pseudoacacia: gene RpALN, DNA and amino acid sequence determination and analysis, phylogenetic analysis, expression analysis, functional complementation of an enzyme-deficient yeast dal1 mutant [Yang 2004]
Names used in Robinia pseudoacacia: ALN [Yang 2004]

Protein in Ctenocephalides felis: cat flea [Gaines 2004]
Natural substrates and products in Ctenocephalides felis: allantoin + H2O -> allantoate (step in the purine degradation pathway producing nitrogen waste for excretion) [Gaines 2004]
Substrates and products in Ctenocephalides felis: allantoin + H2O -> allantoate [Gaines 2004]
Localisation in Ctenocephalides felis: the enzyme has a predicted 22 amino acid signal peptide for the secretory pathway [Gaines 2004]
Source tissue in Ctenocephalides felis: hindgut [Gaines 2004]; larva [Gaines 2004]; malpighian tubule [Gaines 2004]; developmental expression analysis, no activity in pupae and eggs [Gaines 2004]
Post-translational modification in Ctenocephalides felis: glycoprotein (different glycosylation stages as well as signal peptide cleavage lead to different subunits sizes of 53 kDa and 56 kDa) [Gaines 2004]; proteolytic modification (the enzyme has a predicted 22 amino acid signal peptide for the secretory pathway) [Gaines 2004]
Subunits in Ctenocephalides felis: monomer (1 * 53000, processed recombinant and native enzyme, SDS-PAGE) [Gaines 2004]
Molecular weight in Ctenocephalides felis: 53000 Da (processed recombinant and native enzyme, gel filtration) [Gaines 2004]
Cloning in Ctenocephalides felis: cloned from a hindgut and Malpighian tubule library, DNA and amino acid sequence determination and analysis, sequence comparisons [Gaines 2004]
Purification in Ctenocephalides felis: recombinant by gel filtration and affinity chromatography to near homogeneity [Gaines 2004]

Protein in Lithobates pipiens: frog [Noguchi 1986, Takada 1983, Visentin 1969]
Natural substrates and products in Lithobates pipiens: allantoin + H2O -> allantoate [Noguchi 1986, Takada 1983, Visentin 1969]
Specific activity in Lithobates pipiens: 0.002 µmol/min/mg [Noguchi 1986]; 0.03 µmol/min/mg [Takada 1983]
Localisation in Lithobates pipiens: peroxisome [Noguchi 1986, Visentin 1969]
Source tissue in Lithobates pipiens: liver [Noguchi 1986, Takada 1983, Visentin 1969]
Subunits in Lithobates pipiens: dimer (1 * 54000 + 1 * 48000, SDS-PAGE, the dimer consists of allantoinase the larger subunit and allantoicase) [Noguchi 1986]; dimer [Takada 1983]
Molecular weight in Lithobates pipiens: 48000 Da (1 * 54000 + 1 * 48000, SDS-PAGE, the dimer consists of allantoinase the larger subunit and allantoicase) [Noguchi 1986]; 54000 Da (1 * 54000 + 1 * 48000, SDS-PAGE, the dimer consists of allantoinase the larger subunit and allantoicase) [Noguchi 1986]
Storage in Lithobates pipiens: -20°C, 50 mM potassium phosphate buffer, pH 7.5, 15% glycerol, 5 weeks [Takada 1983]; 0-5°C, 2 weeks, little loss in activity [Takada 1983]

Protein in Oryza sativa Japonica Group: ALN (B9FDB8) [Lee 2018]
Natural substrates and products in Oryza sativa Japonica Group: (S)-allantoin + H2O -> allantoate [Lee 2018]
Function in Oryza sativa Japonica Group: metabolism (the rice genome is predicted to contain singles gene for each of the allantoin-catabolic enzymes: allantoinase (OsALN), allantoate amidohydrolase (OsAAH), ureidoglycine aminohydrolase (OsUGlyAH), and ureidoglycolate amidohydrolase (OsUAH), analysis of transcriptional regulation of these allantoin-catabolic genes in response to the N status, quantitative expression analysis, and production of allantoin-derived metabolites in response to changes in exogenous N status, overview) [Lee 2018]; physiological function (allantoin is used as an N source in rice plants, allantoin-derived metabolites following the up-regulation of OsALN and OsAAH expression, under N starvation conditions) [Lee 2018]
Expression in Oryza sativa Japonica Group: down-regulated (the OsALN gene expression is decreased during prolongated N application, overview) [Lee 2018]; up-regulated (the OsALN gene expression is increased during N starvation, overview) [Lee 2018]
Source tissue in Oryza sativa Japonica Group: root [Lee 2018]; shoot [Lee 2018]
Cloning in Oryza sativa Japonica Group: gene ALN, quantitative RT-PCR enzyme expression analysis [Lee 2018]
Names used in Oryza sativa Japonica Group: ALN [Lee 2018]; Os04g0680400 [Lee 2018]; OsALN [Lee 2018]

Protein in Cajanus cajan: pigeonpea [Amarjit; Singh 1985]
Natural substrates and products in Cajanus cajan: allantoin + H2O -> allantoate [Amarjit; Singh 1985]
Inhibitors (-) in Cajanus cajan: 2-mercaptoethanol (5 mM) [Amarjit; Singh 1985]; dithiothreitol (1 mM) [Amarjit; Singh 1985]; Hg2+ [Amarjit; Singh 1985]
KM in Cajanus cajan: 13.3 mM for allantoin [Amarjit; Singh 1985]
Molecular weight in Cajanus cajan: 125000 Da (gel filtration) [Amarjit; Singh 1985]
pH optimum in Cajanus cajan: 7.5-7.7 [Amarjit; Singh 1985]
Thermal stability in Cajanus cajan: 70 °C (stable for 10 min) [Amarjit; Singh 1985]
Storage in Cajanus cajan: 8°C, 3 weeks, 90% of activity retains [Amarjit; Singh 1985]

Protein in Salmo trutta: male and female brown trout [Resende 2005]
Natural substrates and products in Salmo trutta: allantoin + H2O -> allantoate (step in the purine degradation pathway, changes during the annual reproductive cycle of the fish) [Resende 2005]
Substrates and products in Salmo trutta: allantoin + H2O -> allantoate [Resende 2005]
Source tissue in Salmo trutta: kidney (high activity independent of the time in the year) [Resende 2005]; liver (the enzyme acivity is higher in female liver in May and decreases during vitellogenesis, similar in male livers) [Resende 2005]; activity of purine catabolism enzymes during the reproductive cycle of male and female brown trout, overview [Resende 2005]
pH optimum in Salmo trutta: 7.5 (assay at) [Resende 2005]
Temperature optimum in Salmo trutta: 25 °C (assay at) [Resende 2005]

Protein in Aedes aegypti: 5569474 (Q171F8) (NH-Rockefeller strain) [Scaraffia 2008]
Activators (+) in Aedes aegypti: in malpighian tubule increased expression after blood meal [Scaraffia 2008]
Inhibitors (-) in Aedes aegypti: in fat body decreased expression after blood meal [Scaraffia 2008]
Source tissue in Aedes aegypti: fat body [Scaraffia 2008]; malpighian tubule [Scaraffia 2008]
Names used in Aedes aegypti: AaALN [Scaraffia 2008]; allantoinase [Scaraffia 2008]

Protein in Chlamydomonas reinhardtii: studied in [Piedras 1995]
Natural substrates and products in Chlamydomonas reinhardtii: allantoin + H2O -> allantoate [Piedras 1995]
Metals and ions in Chlamydomonas reinhardtii: Mn2+ (Mn2+ activates the enzyme by 25%) [Piedras 1995]
Specific activity in Chlamydomonas reinhardtii: 39.8 µmol/min/mg [Piedras 1995]
pH optimum in Chlamydomonas reinhardtii: 8.3 [Piedras 1995]
Temperature optimum in Chlamydomonas reinhardtii: 30-32 °C [Piedras 1995]

Protein in Vigna unguiculata subsp. cylindrica: studied in [Mary 1978]
Natural substrates and products in Vigna unguiculata subsp. cylindrica: allantoin + H2O -> allantoate [Mary 1978]
KM in Vigna unguiculata subsp. cylindrica: 1.43 mM for allantoin (pH 7.5) [Mary 1978]; 5.5 mM for allantoin (pH 4) [Mary 1978]
pH optimum in Vigna unguiculata subsp. cylindrica: 4 (oxidized form) [Mary 1978]; 7.5 (reduced form) [Mary 1978]

Protein in Lathyrus sativus: studied in [Nirmala 1975]
Natural substrates and products in Lathyrus sativus: allantoin + H2O -> allantoate [Nirmala 1975]
KM in Lathyrus sativus: 2.56 mM for allantoin [Nirmala 1975]
Specific activity in Lathyrus sativus: 0.006 µmol/min/mg [Nirmala 1975]
pH optimum in Lathyrus sativus: 7.5 [Nirmala 1975]
Storage in Lathyrus sativus: frozen state, 2 weeks [Nirmala 1975]

Protein in Ricinus communis: castor bean [Angelo 1970, Ory 1969]
Natural substrates and products in Ricinus communis: allantoin + H2O -> allantoate [Angelo 1970, Ory 1969]
KM in Ricinus communis: 13.8 mM for allantoin [Ory 1969]
Localisation in Ricinus communis: glyoxysome [Angelo 1970]
Source tissue in Ricinus communis: endosperm [Angelo 1970]
pH optimum in Ricinus communis: 7.5-7.6 [Ory 1969]

Protein in Bacillus licheniformis CECT 20T: allB (L0CR34) (gene pucH) [Martinez-Gomez 2014]
Natural substrates and products in Bacillus licheniformis CECT 20T: (S)-allantoin + H2O -> allantoate [Martinez-Gomez 2014]
Substrates and products in Bacillus licheniformis CECT 20T: (S)-allantoin + H2O -> allantoate (best substrate, enantioselectivity of Co2+-enzyme toward allantoin enantiomers) [Martinez-Gomez 2014]; 5-ethyl-hydantoin + H2O -> ? (low activity) [Martinez-Gomez 2014]; dihydrouracil + H2O -> ? (low activity) [Martinez-Gomez 2014]; hydantoin + H2O -> ? (low activity) [Martinez-Gomez 2014]

Protein in Vigna radiata: studied in [Mary 1981]
Natural substrates and products in Vigna radiata: allantoin + H2O -> allantoate [Mary 1981]
KM in Vigna radiata: 6.6 mM for allantoin [Mary 1981]
pH optimum in Vigna radiata: 7.5 [Mary 1981]
pH range in Vigna radiata: 4-9 [Mary 1981]

Protein in Arachis hypogaea: peanut [Singh 1970]
Natural substrates and products in Arachis hypogaea: allantoin + H2O -> allantoate [Singh 1970]
pH optimum in Arachis hypogaea: 7.5 [Singh 1970]
Temperature range in Arachis hypogaea: 30-80 °C [Singh 1970]
Thermal stability in Arachis hypogaea: 90 °C (60 min, 71% of activity at 30°C) [Singh 1970]

Protein in Carthamus tinctorius: safflower [Theimer 1971]
Natural substrates and products in Carthamus tinctorius: allantoin + H2O -> allantoate [Theimer 1971]
Localisation in Carthamus tinctorius: glyoxysome (proplastid region) [Theimer 1971]

Protein in Helianthus annuus: sunflower [Theimer 1971]
Natural substrates and products in Helianthus annuus: allantoin + H2O -> allantoate [Theimer 1971]
Localisation in Helianthus annuus: glyoxysome (proplastid region) [Theimer 1971]

Protein in Nicotiana tabacum: tobacco [Theimer 1971]
Natural substrates and products in Nicotiana tabacum: allantoin + H2O -> allantoate [Theimer 1971]
Localisation in Nicotiana tabacum: glyoxysome (proplastid region) [Theimer 1971]

Protein in Zea mays: corn [Theimer 1971]
Natural substrates and products in Zea mays: allantoin + H2O -> allantoate [Theimer 1971]
Localisation in Zea mays: glyoxysome (proplastid region) [Theimer 1971]

Protein in Metabacillus fastidiosus: studied in [Muruke 1995]
Natural substrates and products in Metabacillus fastidiosus: allantoin + H2O -> allantoate [Muruke 1995]
Specific activity in Metabacillus fastidiosus: 0.002 µmol/min/mg [Muruke 1995]

Protein in Klebsiella pneumoniae: studied in [Guzman 2011]
Expression in Klebsiella pneumoniae: up-regulated (the genes involved in the conversion of allantoin into allantoate and in the deamination of guanine to xanthine are organized in three transcriptional units, hpxSAB, hpxC, and guaD. hpxSAB, which includes hpxB encoding allantoinase, is the most tightly regulated unit. This operon is activated by growth on allantoin as a nitrogen source. Addition of allantoin to nitrogen excess cultures does not result in hpxSAB induction. Full induction of hpxSAB by allantoin requires both HpxS, encoding a regulatory protein of the GntR family, and nitrogen assimilation control protein NAC) [Guzman 2011]

Protein in Bacillus licheniformis ATCC 14580: allB (Q65LN0) [Conejero-Muriel 2014]
Natural substrates and products in Bacillus licheniformis ATCC 14580: (S)-allantoin + H2O <=> allantoate (allantoinase catalyzes the reversible hydrolysis of allantoin into allantoate by hydrolytic cleavage of the N1-C2 amide bond of the five-membered hydantoin ring. The enzyme shows an inverted enantioselectivity towards allantoin, R-enantioselective) [Conejero-Muriel 2014]

Protein in Arabidopsis thaliana Col-0: ALN (Q94AP0) [Lescano 2016, Nourimand 2017, Nourimand 2019]
Natural substrates and products in Arabidopsis thaliana Col-0: (S)-allantoin + H2O -> allantoate [Lescano 2016]

Protein in Aedes aegypti NH-Rockefeller: 5569474 (Q171F8) (NH-Rockefeller strain) [Scaraffia 2008]

References:
[Piedras 1995] Piedras, P.; Cardenas, J.; Pineda, M. Solubilization and extraction of allantoinase and allantoicase from the green alga Chlamydomonas reinhardtii (1995), Phytochem. Anal., 6, 239-243.
[Noguchi 1986] Noguchi, T.; Fujiwara, S.; Hayashi, S. Evolution of allantoinase and allantoicase involved in urate degradation in liver peroxisomes (1986), J. Biol. Chem., 261, 4221-4223.
[Amarjit; Singh 1985] Amarjit; Singh, R. Allantoinase from nodules of pigeonpea (Cajanus cajan) (1985), Phytochemistry, 24, 415-418.
[Takada 1983] Takada, Y.; Noguchi, T. The degradation of urate in liver peroxisomes. Association of allantoinase with allantoicase in amphibian liver but not in fish and invertebrate liver (1983), J. Biol. Chem., 258, 4762-4764.
[Janssen 1982] Janssen, D.B.; Smits, R.A.M.M.; van der Drift, C. Allantoinase from Pseudomonas aeruginosa (1982), Biochim. Biophys. Acta, 718, 212-219.
[Mary 1981] Mary, A.; Nirmala, J.; Sastry, K.S. Specific effect of manganese on the allantoinase of Vigna radiata (1981), Phytochemistry, 20, 2647-2650.
[Mary 1978] Mary, A.; Sastry, K.S. An unusual allantoinase from Dolichos biflorus (1978), Phytochemistry, 17, 397-399.
[De Windt 1976] De Windt, F.E.; van der Drift, C. Inactivation of allantoinase from Pseudomonas aeruginosa by a subunit of urease (1976), Arch. Microbiol., 111, 117-122.
[Nirmala 1975] Nirmala, J.; Sastry, K.S. The allantoinase of Lathyrus sativus (1975), Phytochemistry, 14, 1971-1974.
[Rijnierse 1974] Rijnierse, V.F.M.; van der Drift, C. Inactivation of allantoinase of Pseudomonas aeruginosa in vivo (1974), Arch. Microbiol., 96, 319-328.
[Theimer 1971] Theimer, R.R.; Beevers, H. Uricase and allantoinase in glyoxysomes (1971), Plant Physiol., 47, 246-251.
[Singh 1970] Singh, R.; Angelo, A.J.St.; Neucere, N.J. Unusual heat stability of peanut allantoinase (1970), Phytochemistry, 9, 1535-1538.
[Angelo 1970] Angelo, A.J.St.; Ory, R.L. Localization of allantoinase in glyoxysomes of germinating castor beans (1970), Biochem. Biophys. Res. Commun., 240, 290-296.
[Ory 1969] Ory, R.L.; Gordon, C.V.; Singh, R. Ureide metabolism in castor beans. Evidence for a particle-bound allantoinase (1969), Phytochemistry, 8, 401-404.
[Visentin 1969] Visentin, L.P.; Allan, J.M. Allantoinase: Association with amphibian hepatic peroxysomes (1969), Science, 163, 1463-1464.
[Hayashi 1994] Hayashi, S.; Jain, S.; Chu, R.; Alvares, K.; Xu, B.; Erfurth, F.; Usuda, N.; Rao, M.S.; Reddy, S.K.; Noguchi, T.; Reddy, J.K.; Yeldandi, A.V. Amphibian allantoinase, molecular cloning, tissue distribution, and functional expression (1994), J. Biol. Chem., 269, 12269-12276.
[Usuda 1994] Usuda, N.; Hayashi, S.; Fujiwara, S.; Noguchi, T.; Nagata, T.; Rao, M.S.; Alvares, K.; Reddy, J.K.; Yeldandi, A.V. Uric acid degrading enzymes, urate oxidase and allatoinase, are associated with different subcellular organelles in frog liver and kidney (1994), J. Cell Sci., 107, 1073-1081.
[Muruke 1995] Muruke, M.S.H.; Op den Camp, H.J.M.; Semesi, A.K.; van der Drift, C. The level of enzymes involved in the allantoin metabolism of Bacillus fastidiosus grown under different conditions (1995), Curr. Microbiol., 30, 45-47.
[Masuda 2001] Masuda, W.; Fujiwara, S.; Noguchi, T. A new type of allantoinase in amphibian liver (2001), Biosci. Biotechnol. Biochem., 65, 2558-2560.
[Resende 2005] Resende, A.D.; Rocha, E.; Lobo-da-Cunha, A. Activity of purine catabolism enzymes during the reproductive cycle of male and female brown trout (Salmo trutta) (2005), Ann. N. Y. Acad. Sci., 1040, 444-447.
[Gaines 2004] Gaines, P.J.; Tang, L.; Wisnewski, N. Insect allantoinase: cDNA cloning, purification, and characterization of the native protein from the cat flea, Ctenocephalides felis (2004), Insect Biochem. Mol. Biol., 34, 203-214.
[Yang 2004] Yang, J.; Han, K.H. Functional characterization of allantoinase genes from Arabidopsis and a nonureide-type legume black locust (2004), Plant Physiol., 134, 1039-1049.
[Ramazzina 2008] Ramazzina, I.; Cendron, L.; Folli, C.; Berni, R.; Monteverdi, D.; Zanotti, G.; Percudani, R. Logical identification of an allantoinase analog (puuE) recruited from polysaccharide deacetylases (2008), J. Biol. Chem., 283, 23295-23304.
[Scaraffia 2008] Scaraffia, P.Y.; Tan, G.; Isoe, J.; Wysocki, V.H.; Wells, M.A.; Miesfeld, R.L. Discovery of an alternate metabolic pathway for urea synthesis in adult Aedes aegypti mosquitoes (2008), Proc. Natl. Acad. Sci. USA, 105, 518-523.
[Guzman 2011] Guzman, K.; Badia, J.; Gimenez, R.; Aguilar, J.; Baldoma, L. Transcriptional regulation of the gene cluster encoding allantoinase and guanine deaminase in Klebsiella pneumoniae (2011), J. Bacteriol., 193, 2197-2207.
[Conejero-Muriel 2014] Conejero-Muriel, M.; Martinez-Gomez, A.I.; Martinez-Rodriguez, S.; Gavira, J.A. Cloning, expression, purification, crystallization and preliminary X-ray characterization of allantoinase from Bacillus licheniformis ATCC 14580 (2014), Acta Crystallogr. Sect. F, 70, 1513-1516.
[Peng 2014] Peng, W.F.; Huang, C.Y. Allantoinase and dihydroorotase binding and inhibition by flavonols and the substrates of cyclic amidohydrolases (2014), Biochimie, 101, 113-122.
[Martinez-Gomez 2014] Martinez-Gomez, A.I.; Soriano-Maldonado, P.; Andujar-Sanchez, M.; Clemente-Jimenez, J.M.; Rodriguez-Vico, F.; Neira, J.L.; Las Heras-Vazquez, F.J.; Martinez-Rodriguez, S. Biochemical and mutational studies of allantoinase from Bacillus licheniformis CECT 20T (2014), Biochimie, 99, 178-188.
[Lee 2018] Lee, D.K.; Redillas, M.C.F.R.; Jung, H.; Choi, S.; Kim, Y.S.; Kim, J.K. A nitrogen molecular sensing system, comprised of the allantoinase and ureide permease 1 genes, can be used to monitor N status in rice (2018), Front. Plant Sci., 9, 444 .
[Lescano 2016] Lescano, C.I.; Martini, C.; Gonzalez, C.A.; Desimone, M. Allantoin accumulation mediated by allantoinase downregulation and transport by ureide permease 5 confers salt stress tolerance to Arabidopsis plants (2016), Plant Mol. Biol., 91, 581-595 .
[Nourimand 2017] Nourimand, M.; Todd, C.D. Allantoin contributes to the stress response in cadmium-treated Arabidopsis roots (2017), Plant Physiol. Biochem., 119, 103-109 .
[Nourimand 2019] Nourimand, M.; Todd, C.D. There is a direct link between allantoin concentration and cadmium tolerance in Arabidopsis (2019), Plant Physiol. Biochem., 135, 441-449 .
[Marchetti 2018] Marchetti, M.; Ronda, L.; Faggiano, S.; Liuzzi, A.; Percudani, R.; Bettati, S. Fluorescence quantification of allantoin in biological samples by cap-immobilized allantoinase/resorcinol assay (2018), Sens. Actuators B Chem., 255, 2820-2828 .